Organism: Pseudomonas aeruginosa PAO1
EC: 1.14.13.182
Location: Cytoplasmic
General function: secondary metabolite biosynthetic process, quorum sensing, aromatic compound catabolic process, cofactor biosynthetic process, metabolic process
Specific function: monooxygenase activity, oxidoreductase activity

Reactions
2-heptyl-4(1H)-quinolone + NADH + oxygen + H+ => 2-heptyl-3-hydroxy-4(1H)-quinolone + NAD+ + H2O
2-heptyl-4(1H )-quinolone + NADH + oxygen + H+ => 2-heptyl-3-hydroxy-4(1H )-quinolone + NAD+  + H2 O
2-heptyl-4(1 H)-quinolone + NADH + oxygen + H + => 2-heptyl-3-hydroxy-4(1 H)-quinolone + NAD + + H 2O

Metabolites
2-aminobenzoylacetyl-CoA; NADH; O2; HHQ; PQS; H2O; NAD+

Gene Ontology
Function: monooxygenase activity; oxidoreductase activity
Process: secondary metabolite biosynthetic process; quorum sensing; aromatic compound catabolic process; cofactor biosynthetic process; metabolic process

Protein: PqsH (pqsH, PA2587); also called 2-heptyl-3-hydroxy-4(1H)-quinolone synthase